A KEGG ortholog group

Pathways:
Two-component system (map02020)
Biofilm formation - Pseudomonas aeruginosa (map02025)

Functional classification:
KEGG Orthology (KO) > Brite Hierarchies > Protein families: signaling and cellular processes > Secretion system
KEGG Orthology (KO) > Brite Hierarchies > Protein families: signaling and cellular processes > Two-component system
KEGG Orthology (KO) > Brite Hierarchies > Protein families: signaling and cellular processes > Bacterial motility proteins
Secretion system > Type II secretion system > Pilin secretion/fimbrial assembly protein
Two-component system > CheA family > ChpA-ChpB/PilGH (chemosensory)
Bacterial motility proteins > Pilus system > Twitching motility proteins

Name of this ortholog: twitching motility two-component system response regulator PilG
KEGG ortholog K02657
Symbol: pilG

Genes in model organisms:
Pseudomonas aeruginosa PAO1: pilG
Synechocystis sp. PCC 6803: sll1291, slr1041, slr1214

Cross-references:
COG: COG0784
GO: 0000156

References:
Whitchurch CB et al. Characterization of a complex chemosensory signal transduction system which controls twitching motility in Pseudomonas aeruginosa. Mol Microbiol 52:873-93 (2004) PMID:15101991 [Pseudomonas]
Bertrand JJ et al. Genetic analysis of the regulation of type IV pilus function by the Chp chemosensory system of Pseudomonas aeruginosa. J Bacteriol 192:994-1010 (2010) PMID:20008072 [Pseudomonas]
Gooderham WJ and Hancock RE. Regulation of virulence and antibiotic resistance by two-component regulatory systems in Pseudomonas aeruginosa. FEMS Microbiol Rev 33:279-94 (2009) doi:10.1111/j.1574-6976.2008.00135.x
